Pathway: ubiquinone biosynthesis
Organism: Neisseria gonorrhoeae (strain NCCP11945)

Class: Cofactor biosynthesis

Member: 4-hydroxybenzoate octaprenyltransferase, gene ubiA (NGK_0460), UniProt B4RK00, EC 2.5.1.39
  all-trans-octaprenyl diphosphate + 4-hydroxybenzoate = 4-hydroxy-3-(all-trans-octaprenyl)benzoate + diphosphate [RHEA:27782]
  Cofactors: Mg(2+)
  Location: Cell inner membrane; Multi-pass membrane protein
  Evidence for the pathway: by sequence model
Member: 3-octaprenyl-4-hydroxybenzoate carboxy-lyase, gene ubiD (NGK_1573), UniProt B4RN63, EC 4.1.1.98
  a 4-hydroxy-3-(all-trans-polyprenyl)benzoate + H(+) = a 2-(all-trans-polyprenyl)phenol + CO2 [RHEA:41680]
  Cofactors: prenylated FMN, Mn(2+)
  Location: Cell membrane; Peripheral membrane protein
  Evidence for the pathway: by sequence model
Member: Ubiquinone/menaquinone biosynthesis C-methyltransferase UbiE, gene ubiE (NGK_0471), UniProt B4RK11, EC 2.1.1.163, 2.1.1.201
  a 2-demethylmenaquinol + S-adenosyl-L-methionine = a menaquinol + S-adenosyl-L-homocysteine + H(+) [RHEA:42640]
  a 2-methoxy-6-(all-trans-polyprenyl)benzene-1,4-diol + S-adenosyl-L-methionine = a 5-methoxy-2-methyl-3-(all-trans-polyprenyl)benzene-1,4-diol + S-adenosyl-L-homocysteine + H(+) [RHEA:28286]
  Evidence for the pathway: by sequence model
